Regulon: UdhR regulon
Species: Burkholderia phymatum STM815
Database: RegPrecise 3
Biological process: Glucuronate utilization; Galacturonate utilization
Regulator family: LacI
Regulator locus tag: Bphy_5674
Regulog: UdhR - Burkholderia
Regulator type: Transcription factor
Size: 3 genes in 3 operons
Method: comparative genomics reconstruction; positions are relative to the first gene's start codon

Regulated operons:
Operon exuT
  Site: TAGAAAAACGTTTTCCAA at -137 (score 6.6)
  exuT (Bphy_5675): Hexuronate transporter, MFS superfamily
Operon udhR
  Site: TAGGAAAACGTTTTCCGA at -106 (score 6.6)
  udhR (Bphy_5674): Transcriptional regulator for hexuronate utilization, LacI family
Operon udh
  Site: TCGGAAAACGTTTTCCTA at -41 (score 6.6)
  udh (Bphy_5673): Uronate dehydrogenase (EC 1.1.1.203)
